Organism: Escherichia coli K-12 MG1655
Location: Cell outer membrane; Lipid-anchor. Cell outer membrane; Peptidoglycan-anchor
General function: Involved in lipid binding
Specific function: Interacts with the peptidoglycan both covalently and noncovalently. This interaction contributes to the maintenance of the structural and functional integrity of the cell envelope

Reactions:
applipoprotein + PG(16:0/16:0) => 2-Acyl-sn-glycero-3-phosphoglycerol (N-C16:0) + lipoprotein

Metabolites:
2-Acyl-sn-glycero-3-phosphoethanolamine (N-C16:0); 2-Acyl-sn-glycero-3-phosphoglycerol (N-C16:0); PE(14:0/14:0); PG(16:0/16:0)

Gene Ontology:
Component: cell part; membrane; outer membrane

References:
PMID 9097039, PMID 9278503, PMID 4261992, PMID 1380161, PMID 11790745, PMID 3013869, PMID 9701827, PMID 4575979, PMID 16738553, PMID 11872715, PMID 322142, PMID 12054830, PMID 12741822, PMID 12368282, PMID 15520380, PMID 353292, PMID 391404, PMID 6765942, PMID 10843861, PMID 16079137, PMID 9139900, PMID 1527073

Protein: Major outer membrane lipoprotein Lpp (lpp, b1677, UniProt P69776); also called Braun lipoprotein, Murein-lipoprotein